RKM5
Saccharomyces cerevisiae, iPTMnet

Note: the organism is that of the substrates

Substrates (methylation sites) (2):
- RPL1A (60S ribosomal protein uL1 RPL1A): K47 (UniProt); PMID 21460220
- RPL1B (60S ribosomal protein uL1 RPL1B): K47 (UniProt); PMID 21460220
